EC 3.1.21.8: T4 deoxyribonuclease II

Reaction catalysed:
- Endonucleolytic nicking and cleavage of cytosine-containing double-stranded DNA
Other names: T4 endonuclease II
Comments:
- This phage T4 enzyme is involved in degradation of host DNA.
- The enzyme primarily catalyzes nicking of the bottom strand of double stranded DNA between the first and second base pair to the right of a top-strand CCGC motif.
- Double-stranded breaks are produced 5- to 10-fold less frequently.
- It does not cleave the T4 native DNA, which contains 5-hydroxymethylcytosine instead of cytosine.
Class: Hydrolases (EC 3.-.-.-) > Acting on ester bonds (EC 3.1.-.-) > Endodeoxyribonucleases producing 5'-phosphomonoesters (EC 3.1.21.-)
Cofactors recorded on its proteins: Mg(2+) (1)

Swiss-Prot proteins (1 in 1 organisms):
- Enterobacteria phage T4 (Bacteriophage T4): denA (P07059)
